# 9-cis-Violaxanthin
KEGG compound C13433

[Properties]
  Formula: C40H56O4
  Exact mass: 600.4179
  Mol weight: 600.87

[Reactions]
  Violaxanthin <=> 9-cis-Violaxanthin (R06950)
  9-cis-Violaxanthin <=> 9'-cis-Neoxanthin (R06951, EC 5.3.99.9)
  9-cis-Violaxanthin + Oxygen <=> Xanthoxin + C25-Epoxy-apo-aldehyde (R06953, EC 1.13.11.51)

[Pathways]
  Carotenoid biosynthesis (map00906)
  Metabolic pathways (map01100)
  Biosynthesis of secondary metabolites (map01110)

[Modules]
  Abscisic acid biosynthesis, plants, 9'-cis-neoxanthin/9-cis-violaxanthin => abscisic acid (M00372)

[Classification]
  Lipids > PR  Prenol lipids > PR01 Isoprenoids > PR0107 C40 isoprenoids (tetraterpenes)
  Phytochemical compounds > Terpenoids > Carotenoids and apocarotenoids > Carotenoids

[Cross-references]
  PubChem: 586175
  ChEBI: 35305
  LIPIDMAPS: LMPR01070284
  KNApSAcK: C00045500
  NIKKAJI: J387.832E
